Meiotic sister chromatid separation enabled by espl1 Drer
GO-CAM causal activity model. Organism: Danio rerio.

Activities:
1. activity of espl1 [mutant phenotype: PMID 40794720]
   is causally upstream of or within meiotic sister chromatid separation [mutant phenotype: PMID 40794720]

Gene products: espl1